Complex: SMAD2 homotrimer
Organism: Homo sapiens
Complex Portal accession: CPX-11
Assembly: Homotrimer

In the absence of Smad4, R-Smad phosphorylation results in homotrimerization, however, this complex does not appear to import into the nucleus and is assumed to be transcriptionally inactive.

Properties: The R-Smad homotrimer is stabilized by the interaction between phosphoserine residues of the C-terminal tail and positively charged residues in an adjacent subunit, as well as through extensive hydrogen bonds and van der Waals contacts at the conserved trimer interface.

Gene Ontology: homomeric SMAD protein complex (GO:0071142)

Components:
SMAD2 (SMAD family member 2, UniProt Q15796), 3 copies

PDB structures: 1khx
Evidence: physical interaction evidence used in manual assertion (ECO:0000353); intact:EBI-25772101
References: PMID 16322555, PMID 11779503